MNXR120990: reaction in the MetaNetX namespace

Reaction: alachlor + 1-propanol = butachlor + H2O
Mass and charge balanced.

The same reaction in each source database:
- MetaCyc RXN-17545: butachlor + H2O = alachlor + propan-1-ol
- ModelSEED rxn47791: H2O + Butachlor = Optal + Alachlor
